iYL1228: Pyruvate Metabolism
Organism: Klebsiella pneumoniae subsp. pneumoniae MGH 78578
10 reactions and 26 genes.

1. Acetate kinase (ACKr), EC 2.7.2.15, 2.7.2.1
   Acetate + ATP C10H12N5O13P3 ⇌ Acetyl phosphate + ADP C10H12N5O10P2  (cytosol)
   Genes: purT or ackA or tdcD

2. Phosphotransacetylase (PTAr), EC 2.3.1.8
   Acetyl-CoA + Phosphate ⇌ Acetyl phosphate + CoA  (cytosol)
   Genes: eutI or pta

3. Acetyl-CoA synthetase (ACS), EC 6.2.1.1
   Acetate + ATP C10H12N5O13P3 + CoA → Acetyl-CoA + AMP C10H12N5O7P + Diphosphate  (cytosol)
   Genes: acs

4. Acetaldehyde dehydrogenase (acetylating) (ACALD), EC 1.2.1.10
   Acetaldehyde + CoA + NAD+ ⇌ Acetyl-CoA + H+ + NADH  (cytosol)
   Genes: adhE or mhpF

5. Alcohol dehydrogenase (ethanol) (ALCD2x), EC 1.1.1.71, 1.1.1.1
   Ethanol + NAD+ ⇌ Acetaldehyde + H+ + NADH  (cytosol)
   Genes: adhE or adhP or KPN_01952

6. Citrate transport via sodium symport (CITt4_1)
   Citrate [extracellular space] + Sodium [extracellular space] → Citrate [cytosol] + Sodium [cytosol]
   Genes: KPN_00033

7. D-lactate dehydrogenase (LDH_D), EC 1.1.1.28
   D-Lactate + NAD+ ⇌ H+ + NADH + Pyruvate  (cytosol)
   Genes: ldhA or dld

8. Pyruvate formate lyase (PFL), EC 2.3.1.54
   CoA + Pyruvate → Acetyl-CoA + Formate  (cytosol)
   Genes: (yfiD and pflA) or (pflB and pflA) or (yfiD and pflA and pflB)

9. Formate-hydrogen lyase (FHL)
   Formate + H+ → CO2 + Hydrogen  (cytosol)
   Genes: hycE and fdhF and hycF and hycB and hycC and hycG and hycD

10. Oxaloacetate decarboxylase (OAADC), EC 4.1.1.3, 1.1.1.38, 1.1.1.40
   H+ + Oxaloacetate → CO2 + Pyruvate  (cytosol)
   Genes: dcoC and dcoB and KPN_00031

Genes: purT, ackA, tdcD, acs, adhE, mhpF, adhP, KPN_01952, KPN_00033, hycE, fdhF, hycF, hycB, hycC, hycG, hycD, ldhA, dld, dcoC, dcoB, KPN_00031, yfiD, pflA, pflB, eutI, pta